iCHOv1_DG44: Glutamate metabolism
Organism: Cricetulus griseus
9 reactions and 5 genes.
The model file names no subsystems; reactions are grouped by the subsystem or pathway that their identifiers have in BiGG, VMH, KEGG or MetaCyc, so a group may be only a fragment of its pathway.

reaction | equation | compartment | EC | gene rule | PMID
CBPSam: Carbamoyl-phosphate synthase (ammonia) (mitochondria | 2 ATP + Bicarbonate + Ammonium → 2 ADP + Carbamoyl phosphate + 2 H+ + Phosphate | mitochondria | 6.3.4.16, 6.3.5.5 | Cps1 | -
GTHOm: Glutathione oxidoreductase | Oxidized glutathione + H+ + Nicotinamide adenine dinucleotide phosphate - reduced → 2 Reduced glutathione + Nicotinamide adenine dinucleotide phosphate | mitochondria | 1.8.1.7 | Gsr | -
P5CDm: 1 pyrroline 5 carboxylate dehydrogenase  mitochondrial | 1-Pyrroline-5-carboxylate + 2 H2O + Nicotinamide adenine dinucleotide → L-Glutamate + H+ + Nicotinamide adenine dinucleotide - reduced | mitochondria | 1.5.1.12, 1.2.1.88 | Aldh4a1 | -
GDHm: Glutamate dehydrogenase, mitochondria | L-Glutamate + H2O + Nicotinamide adenine dinucleotide ⇌ 2-Oxoglutarate + H+ + Nicotinamide adenine dinucleotide - reduced + Ammonium | mitochondria | 1.4.1.3, 1.4.1.2, 1.4.1.4 | Glud1 | -
GLUDym: Glutamate dehydrogenase (NADP), mitochondrial | L-Glutamate + H2O + Nicotinamide adenine dinucleotide phosphate ⇌ 2-Oxoglutarate + H+ + Nicotinamide adenine dinucleotide phosphate - reduced + Ammonium | mitochondria | 1.4.1.13, 1.4.1.3, 1.4.1.4 | Glud1 | -
r0179: Succinate-semialdehyde:NADP+ oxidoreductase Glutamate metabolism / Tyrosine metabolism / Butanoate metabolism EC:1.2.1.16 | H2O + Nicotinamide adenine dinucleotide phosphate + Succinic semialdehyde ⇌ 2 H+ + Nicotinamide adenine dinucleotide phosphate - reduced + Succinate | mitochondria | 1.2.1.79, 1.2.1.16 | - | -
ABOR: 4-Aminobutyraldehyde:NAD+ oxidoreductase | 4-Aminobutanal + H2O + Nicotinamide adenine dinucleotide phosphate ⇌ 4-Aminobutanoate + 2 H+ + Nicotinamide adenine dinucleotide phosphate - reduced | mitochondria | 1.2.1.3 | - | -
GLNS: Glutamine synthetase | ATP + L-Glutamate + Ammonium → ADP + L-Glutamine + H+ + Phosphate | cytosol | 6.3.1.2 | Glul | -
GLUN: Glutaminase | L-Glutamine + H2O → L-Glutamate + Ammonium | cytosol | 6.3.5.2, 4.3.3.6, 6.3.5.5, 1.4.7.1, 6.3.5.4, 3.5.1.2, 6.3.4.2, 1.4.1.13, 3.5.1.38 | - | -

Genes: Glul, Cps1, Glud1, Gsr, Aldh4a1